Chorismate biosynthesis in Mycosarcoma maydis (Corn smut fungus) (Ustilago maydis)

Class: Metabolic intermediate biosynthesis

Sub-pathway: chorismate from D-erythrose 4-phosphate and phosphoenolpyruvate
Step 2 of 7: Pentafunctional AROM polypeptide, gene UMAG_03607, UniProt Q4P8F6, EC 4.2.3.4, 2.5.1.19, 2.7.1.71, 4.2.1.10, 1.1.1.25
  7-phospho-2-dehydro-3-deoxy-D-arabino-heptonate = 3-dehydroquinate + phosphate [RHEA:21968]
  3-dehydroquinate = 3-dehydroshikimate + H2O [RHEA:21096]
  shikimate + NADP(+) = 3-dehydroshikimate + NADPH + H(+) [RHEA:17737]
  shikimate + ATP = 3-phosphoshikimate + ADP + H(+) [RHEA:13121]
  3-phosphoshikimate + phosphoenolpyruvate = 5-O-(1-carboxyvinyl)-3-phosphoshikimate + phosphate [RHEA:21256]
  Cofactors: Zn(2+)
  Location: Cytoplasm
  Function: The AROM polypeptide catalyzes 5 consecutive enzymatic reactions in prechorismate polyaromatic amino acid biosynthesis.
  Evidence for the pathway: by sequence model
Step 3 of 7: Pentafunctional AROM polypeptide, gene UMAG_03607, UniProt Q4P8F6, EC 4.2.3.4, 2.5.1.19, 2.7.1.71, 4.2.1.10, 1.1.1.25
  7-phospho-2-dehydro-3-deoxy-D-arabino-heptonate = 3-dehydroquinate + phosphate [RHEA:21968]
  3-dehydroquinate = 3-dehydroshikimate + H2O [RHEA:21096]
  shikimate + NADP(+) = 3-dehydroshikimate + NADPH + H(+) [RHEA:17737]
  shikimate + ATP = 3-phosphoshikimate + ADP + H(+) [RHEA:13121]
  3-phosphoshikimate + phosphoenolpyruvate = 5-O-(1-carboxyvinyl)-3-phosphoshikimate + phosphate [RHEA:21256]
  Cofactors: Zn(2+)
  Location: Cytoplasm
  Function: The AROM polypeptide catalyzes 5 consecutive enzymatic reactions in prechorismate polyaromatic amino acid biosynthesis.
  Evidence for the pathway: by sequence model
Step 4 of 7: Pentafunctional AROM polypeptide, gene UMAG_03607, UniProt Q4P8F6, EC 4.2.3.4, 2.5.1.19, 2.7.1.71, 4.2.1.10, 1.1.1.25
  7-phospho-2-dehydro-3-deoxy-D-arabino-heptonate = 3-dehydroquinate + phosphate [RHEA:21968]
  3-dehydroquinate = 3-dehydroshikimate + H2O [RHEA:21096]
  shikimate + NADP(+) = 3-dehydroshikimate + NADPH + H(+) [RHEA:17737]
  shikimate + ATP = 3-phosphoshikimate + ADP + H(+) [RHEA:13121]
  3-phosphoshikimate + phosphoenolpyruvate = 5-O-(1-carboxyvinyl)-3-phosphoshikimate + phosphate [RHEA:21256]
  Cofactors: Zn(2+)
  Location: Cytoplasm
  Evidence for the pathway: by sequence model
Step 5 of 7: Pentafunctional AROM polypeptide, gene UMAG_03607, UniProt Q4P8F6, EC 4.2.3.4, 2.5.1.19, 2.7.1.71, 4.2.1.10, 1.1.1.25
  7-phospho-2-dehydro-3-deoxy-D-arabino-heptonate = 3-dehydroquinate + phosphate [RHEA:21968]
  3-dehydroquinate = 3-dehydroshikimate + H2O [RHEA:21096]
  shikimate + NADP(+) = 3-dehydroshikimate + NADPH + H(+) [RHEA:17737]
  shikimate + ATP = 3-phosphoshikimate + ADP + H(+) [RHEA:13121]
  3-phosphoshikimate + phosphoenolpyruvate = 5-O-(1-carboxyvinyl)-3-phosphoshikimate + phosphate [RHEA:21256]
  Cofactors: Zn(2+)
  Location: Cytoplasm
  Function: The AROM polypeptide catalyzes 5 consecutive enzymatic reactions in prechorismate polyaromatic amino acid biosynthesis.
  Evidence for the pathway: by sequence model
Step 6 of 7: Pentafunctional AROM polypeptide, gene UMAG_03607, UniProt Q4P8F6, EC 4.2.3.4, 2.5.1.19, 2.7.1.71, 4.2.1.10, 1.1.1.25
  7-phospho-2-dehydro-3-deoxy-D-arabino-heptonate = 3-dehydroquinate + phosphate [RHEA:21968]
  3-dehydroquinate = 3-dehydroshikimate + H2O [RHEA:21096]
  shikimate + NADP(+) = 3-dehydroshikimate + NADPH + H(+) [RHEA:17737]
  shikimate + ATP = 3-phosphoshikimate + ADP + H(+) [RHEA:13121]
  3-phosphoshikimate + phosphoenolpyruvate = 5-O-(1-carboxyvinyl)-3-phosphoshikimate + phosphate [RHEA:21256]
  Cofactors: Zn(2+)
  Location: Cytoplasm
  Function: The AROM polypeptide catalyzes 5 consecutive enzymatic reactions in prechorismate polyaromatic amino acid biosynthesis.
  Evidence for the pathway: by sequence model
